MNXR172357: meprin A

Reaction: Ser-Pro-Npa-Arg + 2ABz-Arg-Hyp-Gly-Phe = 2ABz-Arg-Hyp-Gly-Phe-Ser-Pro-Npa-Arg + H2O
Not balanced or not checked.
Compounds:
- Ser-Pro-Npa-Arg (MNXM1099798; sabiorkM:30305)
- 2ABz-Arg-Hyp-Gly-Phe (MNXM1099834; sabiorkM:30342)
- 2ABz-Arg-Hyp-Gly-Phe-Ser-Pro-Npa-Arg (MNXM1099835; sabiorkM:30343)
- H2O (WATER; mnx:WATER), H2O, charge 0, SMILES [H]O[H]
EC numbers: 3.4.24.18 (meprin A)

The same reaction in each source database:
- SABIO-RK 14499: H2O + 2ABz-Arg-Hyp-Gly-Phe-Ser-Pro-Npa-Arg = Ser-Pro-Npa-Arg + 2ABz-Arg-Hyp-Gly-Phe
